# Daclatasvir dihydrochloride (USAN)
KEGG drug D10105
Also called: Daclatasvir hydrochloride (JAN); Daklinza (TN)

## Properties
Formula: C40H50N8O6. 2HCl
Exact mass: 810.3387
Mol weight: 811.79

## Efficacy
Antiviral, NS5A inhibitor

## Targets
HCV NS5A

## Pathways of the targets
Viral genome structure (ko03230)
Viral replication (ko03240)
Hepatitis C (ko05160)

## Metabolism
Enzyme: CYP3A4
Transporter: ABCB1

## Interactions
CYP inhibition: CYP3A
Enzyme inhibition: UGT1A1

## Class
Antiviral
DG03198  Anti-HCV agent
DG01999  HCV NS5A inhibitor
Metabolizing enzyme substrate
DG01633  CYP3A/CYP3A4 substrate
DG02913  CYP3A4 substrate
Metabolizing enzyme inhibitor
DG02852  CYP3A/CYP3A4 inhibitor
DG02887  UGT1A1 inhibitor
Transporter substrate
DG01665  ABCB1 substrate

## Classification
Anatomical Therapeutic Chemical (ATC) classification > J ANTIINFECTIVES FOR SYSTEMIC USE > J05 ANTIVIRALS FOR SYSTEMIC USE > J05A DIRECT ACTING ANTIVIRALS > J05AP Antivirals for treatment of HCV infections > J05AP07 Daclatasvir
Drug groups > Antiviral > DG03198  Anti-HCV agent > DG01999  HCV NS5A inhibitor > DG01669  Daclatasvir
Drug groups > Metabolizing enzyme substrate > DG01633  CYP3A/CYP3A4 substrate > DG02913  CYP3A4 substrate > DG01669  Daclatasvir
Drug groups > Metabolizing enzyme inhibitor > DG02852  CYP3A/CYP3A4 inhibitor > DG01669  Daclatasvir
Drug groups > Metabolizing enzyme inhibitor > DG02887  UGT1A1 inhibitor > DG01669  Daclatasvir
Drug groups > Transporter substrate > DG01665  ABCB1 substrate > DG01669  Daclatasvir
Antimicrobials > Antivirals > Genome replication inhibitor > HCV NS5A/NS5B inhibitor
New drug approvals in the USA [br08319.html] > New molecular entities and new therapeutic biological products
New drug approvals in Europe [br08329.html] > European public assessment reports (EPAR) authorised medicine
New drug approvals in Japan [br08318.html] > Drugs with new active ingredients
New drug approvals in the USA, Europe and Japan [br08328.html] > Approval dates by FDA, EMA and PMDA
Drug metabolizing enzymes and transporters [br08309.html] > Drug metabolizing enzymes
Drug metabolizing enzymes and transporters [br08309.html] > Drug transporters

## Comment
ATC code: J05AP07
Chemical structure group: DG01669

## Cross-references
CAS: 1009119-65-6
PubChem: 135626823
LigandBox: D10105
